# DCAF15 (DDB1 and CUL4 associated factor 15)

Organism: Homo sapiens
Source: UbiBrowser, known E3 ligase substrates

E3 family: Other

Substrates (1):
- RBM39 (RNA binding motif protein 39): Indisulam promotes an interaction between RBM39 and the DCAF15 E3 ligase substrate receptor, leading to RBM39 ubiquitination and proteasome-mediated degradation; PMID 31819272
